Organism: Aspergillus oryzae (strain ATCC 42149 / RIB 40) (Yellow koji mold)

Sub-pathway: chorismate from D-erythrose 4-phosphate and phosphoenolpyruvate
Step 2 of 7: Pentafunctional AROM polypeptide, gene aroM, UniProt Q2UCP6, EC 4.2.3.4, 2.5.1.19, 2.7.1.71, 4.2.1.10, 1.1.1.25
  7-phospho-2-dehydro-3-deoxy-D-arabino-heptonate = 3-dehydroquinate + phosphate [RHEA:21968]
  3-dehydroquinate = 3-dehydroshikimate + H2O [RHEA:21096]
  shikimate + NADP(+) = 3-dehydroshikimate + NADPH + H(+) [RHEA:17737]
  shikimate + ATP = 3-phosphoshikimate + ADP + H(+) [RHEA:13121]
  3-phosphoshikimate + phosphoenolpyruvate = 5-O-(1-carboxyvinyl)-3-phosphoshikimate + phosphate [RHEA:21256]
  Cofactors: Zn(2+)
  Location: Cytoplasm
  Evidence for the pathway: by sequence model
Step 3 of 7: Pentafunctional AROM polypeptide, gene aroM, UniProt Q2UCP6, EC 4.2.3.4, 2.5.1.19, 2.7.1.71, 4.2.1.10, 1.1.1.25
  7-phospho-2-dehydro-3-deoxy-D-arabino-heptonate = 3-dehydroquinate + phosphate [RHEA:21968]
  3-dehydroquinate = 3-dehydroshikimate + H2O [RHEA:21096]
  shikimate + NADP(+) = 3-dehydroshikimate + NADPH + H(+) [RHEA:17737]
  shikimate + ATP = 3-phosphoshikimate + ADP + H(+) [RHEA:13121]
  3-phosphoshikimate + phosphoenolpyruvate = 5-O-(1-carboxyvinyl)-3-phosphoshikimate + phosphate [RHEA:21256]
  Cofactors: Zn(2+)
  Location: Cytoplasm
  Evidence for the pathway: by sequence model
Step 4 of 7: Pentafunctional AROM polypeptide, gene aroM, UniProt Q2UCP6, EC 4.2.3.4, 2.5.1.19, 2.7.1.71, 4.2.1.10, 1.1.1.25
  7-phospho-2-dehydro-3-deoxy-D-arabino-heptonate = 3-dehydroquinate + phosphate [RHEA:21968]
  3-dehydroquinate = 3-dehydroshikimate + H2O [RHEA:21096]
  shikimate + NADP(+) = 3-dehydroshikimate + NADPH + H(+) [RHEA:17737]
  shikimate + ATP = 3-phosphoshikimate + ADP + H(+) [RHEA:13121]
  3-phosphoshikimate + phosphoenolpyruvate = 5-O-(1-carboxyvinyl)-3-phosphoshikimate + phosphate [RHEA:21256]
  Cofactors: Zn(2+)
  Location: Cytoplasm
  Function: The AROM polypeptide catalyzes 5 consecutive enzymatic reactions in prechorismate polyaromatic amino acid biosynthesis.
  Evidence for the pathway: by sequence model
Step 5 of 7: Pentafunctional AROM polypeptide, gene aroM, UniProt Q2UCP6, EC 4.2.3.4, 2.5.1.19, 2.7.1.71, 4.2.1.10, 1.1.1.25
  7-phospho-2-dehydro-3-deoxy-D-arabino-heptonate = 3-dehydroquinate + phosphate [RHEA:21968]
  3-dehydroquinate = 3-dehydroshikimate + H2O [RHEA:21096]
  shikimate + NADP(+) = 3-dehydroshikimate + NADPH + H(+) [RHEA:17737]
  shikimate + ATP = 3-phosphoshikimate + ADP + H(+) [RHEA:13121]
  3-phosphoshikimate + phosphoenolpyruvate = 5-O-(1-carboxyvinyl)-3-phosphoshikimate + phosphate [RHEA:21256]
  Cofactors: Zn(2+)
  Location: Cytoplasm
  Function: The AROM polypeptide catalyzes 5 consecutive enzymatic reactions in prechorismate polyaromatic amino acid biosynthesis.
  Evidence for the pathway: by sequence model
Step 6 of 7: Pentafunctional AROM polypeptide, gene aroM, UniProt Q2UCP6, EC 4.2.3.4, 2.5.1.19, 2.7.1.71, 4.2.1.10, 1.1.1.25
  7-phospho-2-dehydro-3-deoxy-D-arabino-heptonate = 3-dehydroquinate + phosphate [RHEA:21968]
  3-dehydroquinate = 3-dehydroshikimate + H2O [RHEA:21096]
  shikimate + NADP(+) = 3-dehydroshikimate + NADPH + H(+) [RHEA:17737]
  shikimate + ATP = 3-phosphoshikimate + ADP + H(+) [RHEA:13121]
  3-phosphoshikimate + phosphoenolpyruvate = 5-O-(1-carboxyvinyl)-3-phosphoshikimate + phosphate [RHEA:21256]
  Cofactors: Zn(2+)
  Location: Cytoplasm
  Evidence for the pathway: by sequence model

Pathway: chorismate biosynthesis (metabolic intermediate biosynthesis) in Aspergillus oryzae (strain ATCC 42149 / RIB 40) (Yellow koji mold).
